L-glutamine + O2 + H2O = 2-oxoglutaramate + H2O2 + NH4(+)
Rhea reaction RHEA:61260

Left side:
- L-glutamine [L-glutamine zwitterion]: CHEBI:58359; formula C5H10N2O3, charge 0; SMILES NC(=O)CC[C@H]([NH3+])C(=O)[O-]
- O2 [dioxygen]: CHEBI:15379; formula O2, charge 0; SMILES O=O
- H2O [water]: CHEBI:15377; formula H2O, charge 0; SMILES O
Right side:
- 2-oxoglutaramate: CHEBI:16769; formula C5H6NO4, charge -1; SMILES NC(=O)CCC(=O)C(=O)[O-]
- H2O2 [hydrogen peroxide]: CHEBI:16240; formula H2O2, charge 0; SMILES OO
- NH4(+) [ammonium]: CHEBI:28938; formula H4N, charge 1; SMILES [NH4+]
Reaction SMILES (left to right): NC(=O)CC[C@H]([NH3+])C(=O)[O-].O=O.[H]O[H]>>NC(=O)CCC(=O)C(=O)[O-].[H]OO[H].[H][N+]([H])([H])[H]
Status: approved, chemically balanced.
Gene Ontology function: GO:0001716 L-amino-acid oxidase activity
Specific form of: an L-alpha-amino acid + O2 + H2O = a 2-oxocarboxylate + H2O2 + NH4(+) (RHEA:13781)

Enzymes curated in Swiss-Prot (3 proteins, 3 organisms):
- Bungarus fasciatus (Banded krait) (Pseudoboa fasciata): L-amino-acid oxidase (A8QL52; experimental; PMID:19393676)
- Hebeloma cylindrosporum: L-amino-acid oxidase 4 (S4S6Z0; physiological direction left-to-right; experimental; PMID:30631897, PMID:32852125, PMID:34459552, PMID:39152524)
- Rhodococcus opacus (Nocardia opaca): L-amino acid oxidase (Q8VPD4; experimental)

Literature: PMID:39152524, PMID:24738050, PMID:18504575, PMID:22490662
